MNXR144608: (+)-sophorol:NADP+ oxidoreductase

Reaction: NADP(+) + (+)-Sophorol = NADPH + (3R,4R)-7,2'-dihydroxy-4'-methoxyisoflavanol
Not balanced or not checked.
Compounds:
- NADP(+) (MNXM5; chebi:58349), C21H25N7O17P3, charge -3, SMILES NC(=O)C1=CC=C[N+]([C@@H]2O[C@H](COP(=O)([O-])OP(=O)([O-])OC[C@H]3O[C@@H](N4C=NC5=C4N=CN=C5N)[C@H](OP(=O)([O-])[O-])[C@@H]3O)[C@@H](O)[C@H]2O)=C1
- (+)-Sophorol (MNXM6486; chebi:80394), C16H12O6, charge 0, SMILES O=C1C2=CC=C(O)C=C2OC[C@@H]1C1=C(O)C=C2OCOC2=C1
- NADPH (MNXM738702; chebi:57783), C21H26N7O17P3, charge -4, SMILES NC(=O)C1=CN([C@@H]2O[C@H](COP(=O)([O-])OP(=O)([O-])OC[C@H]3O[C@@H](N4C=NC5=C4N=CN=C5N)[C@H](OP(=O)([O-])[O-])[C@@H]3O)[C@@H](O)[C@H]2O)C=CC1
- (3R,4R)-7,2'-dihydroxy-4'-methoxyisoflavanol (MNXM739657; chebi:72646), C16H16O5, charge 0, SMILES COC1=CC(O)=C([C@@H]2COC3=CC(O)=CC=C3[C@@H]2O)C=C1
EC numbers: 1.3.1.45 (2'-hydroxyisoflavone reductase)

The same reaction in each source database:
- ModelSEED rxn07561 ((+)-sophorol:NADP+ oxidoreductase; R07747): NADPH + H+ + DMI = NADP + (+)-Sophorol
